Diagram of working hypothesis illustrating the mechanisms of HO-2-dependent excitation to hypoxia (hypoxic hypoxia and NaCN)
Heme oxygenase is necessary for the excitatory response of cultured neonatal rat rostral ventrolateral medulla neurons to hypoxia. Dominic D'Agostino, et al. Am J Physiol Regul Integr Comp Physiol. 2009 Jan;296(1):R102-R118. PMC2636982, Fig. 11

Diagram of working hypothesis illustrating the mechanisms of HO-2-dependent excitation to hypoxia (hypoxic hypoxia and NaCN). Hypoxia could potentially activate HO-2 by directly affecting the cysteine residues on the heme regulatory motifs (HRMs) or by increasing the availability of free heme. Alternatively, the NaCN-induced increase in intracellular Ca2+ could enhance HO-2 activity by activating protein kinases (PKC/CK2). Activation of the Ca2+-dependent PKC/CK2 pathway increases the catalytic activity of HO-2. Activation of HO-2 generates signaling molecules CO and biliverdin, which can potentially regulate ion channels (e.g., IK and INa) modulated by CO/cGMP or a shift in the redox environment, respectively. The net effect of HO-2 activity on these ion channels would be a Vm depolarization in NaCN-excited neurons. The Vm depolarization would further increase intracellular Ca2+ to affect HO-2 activity. NaCN, sodium cyanide; ER, endoplasmic reticulum; PKC, protein kinase C; CK2, casein kinase-2; ROS, reactive oxygen species; HO-2, heme oxygenase-2; CO, carbon monoxide; sGC, soluble guanylyl cyclase.

Candidate Homo sapiens genes, from OCR of the figure and alias matching: CSNK2A1, CA3, PRKCG, HMOX2, PRKCB, PRKCE, KCNK3, PRKCI, PRKCD, CSNK2B, PRKCA, PRKCZ, PRKCQ, CSNK2A2, PRKCH, PRKD3
